Pathway: AMP biosynthesis via salvage pathway
Organism: Rhizobium meliloti (strain 1021) (Ensifer meliloti) (Sinorhizobium meliloti)

Class: Purine metabolism

Sub-pathway: AMP from ADP
Step 1 of 1: Adenylate kinase, gene adk (R01377), UniProt Q93FE6, EC 2.7.4.3
  AMP + ATP = 2 ADP [RHEA:12973]
  Location: Cytoplasm
  Function: Catalyzes the reversible transfer of the terminal phosphate group between ATP and AMP. Plays an important role in cellular energy homeostasis and in adenine nucleotide metabolism.
  Evidence for the pathway: by sequence model

Sub-pathway: AMP from adenine
Step 1 of 1: Adenine phosphoribosyltransferase, gene apt (R02360), UniProt Q92N62, EC 2.4.2.7
  AMP + diphosphate = 5-phospho-alpha-D-ribose 1-diphosphate + adenine [RHEA:16609]
  Location: Cytoplasm
  Evidence for the pathway: by sequence model
